Organism: Escherichia coli K-12 MG1655
EC: 3.1.6.-
Location: Periplasm (Potential)
General function: Involved in catalytic activity
Specific function: A phenol sulfate + H(2)O = a phenol + sulfate

Reactions:
Estrone 3-sulfate + Water <=> Sulfate + Estrone
Sulfatide + Water <=> Galactosylceramide + Sulfate
Water + a phenol sulfate <=> Sulfate + a phenol
A phenol sulfate + Water => a phenol + Sulfate

Metabolites:
Sulfate; Water

Gene Ontology:
Function: catalytic activity; hydrolase activity; hydrolase activity, acting on ester bonds; sulfuric ester hydrolase activity
Process: metabolic process

References:
PMID 9278503, PMID 1379743, PMID 16738553

Protein: Arylsulfatase (aslA, b3801, UniProt P25549); also called AS, Aryl-sulfate sulphohydrolase